Relations of Homo sapiens CCL14 in Comparative Toxicogenomics Database, through Pathway Commons
Gene-to-gene relations here were derived automatically, often by joining two papers through a shared chemical. They need not mean that one gene acts on the other.

CCL14 has its expression controlled by PPARG [PMID 16197558].
CCL14 is affected by Arsenic [PMID 24675094, 25304211]; CGP 52608 [PMID 28238834]; S-(1,2-dichlorovinyl)-L-cysteine [PMID 35811015]; benzo[a]pyrene [PMID 27901495]; ciglitazone [PMID 16197558]; lipopolysaccharide [PMID 35811015]; ochratoxin A [PMID 19287073]; paracetamol [PMID 29067470]; valproic acid [PMID 29154799].
CCL14 is in a complex with RORA.